OR7D4: pathway-derived functional interactions
Reactome functional interaction network. Organism: Homo sapiens.

OR7D4 is acted on by [activation] REEP1.
OR7D4 is functionally linked, without direction, to [same complex, shared input] GNAL, GNB1, GNG13, RTP1, RTP2.